5'-O-{(3-aminopropoxy)[L-alpha-aspartyl)amino]phosphoryl}adenosine (cpd46864) in ModelSEED biochemistry

formula C17H27N8O9P, charge 0, mass 519.43; SMILES Nc1ncnc2c1ncn2[C@@H]1O[C@H](COP(=O)(NC(=O)[C@@H](N)CC(=O)[O-])OCCC[NH3+])[C@@H](O)[C@H]1O; InChIKey CBRVFFLBHDTTIM-AYDCQREWSA-N

MetaCyc CPD-25930

Formed in:
- H2O + Microcin C => H+ + 5'-O-{(3-aminopropoxy)[L-alpha-aspartyl)amino]phosphoryl}adenosine + N-formyl-L-methionyl-L-arginyl-L-threonylglycyl-L-asparaginyl-L-alanine (rxn60127)
Consumed in:
- Acetyl-CoA + 5'-O-{(3-aminopropoxy)[L-alpha-aspartyl)amino]phosphoryl}adenosine <=> CoA + H+ + 5'-O-{(3-acetylaminopropoxy)[L-alpha-aspartyl)amino]phosphoryl}adenosine (rxn57020)